fgf19 (ZFIN:ZDB-GENE-030729-32)
GO-CAM causal activity model. Organism: Danio rerio.

Annotated activities:
- fgf19 acts causally upstream of or within retina development in camera-type eye [PMID 18089288]
- fgf19 acts causally upstream of or within lens development in camera-type eye [PMID 18089288]
- fgf19 acts causally upstream of or within positive regulation of cell population proliferation [PMID 16256099]
- fgf19 acts causally upstream of or within neuron fate specification [PMID 16256099]
- fgf19 acts causally upstream of or within camera-type eye development [PMID 16256099]
- fgf19 acts causally upstream of or within oligodendrocyte differentiation [PMID 16256099]
- fgf19 acts causally upstream of or within positive regulation of neurogenesis [PMID 16256099]
- fgf19 acts causally upstream of or within brain development [PMID 16256099]
- fgf19 acts causally upstream of or within retinal ganglion cell axon guidance [PMID 18089288]